RHEA:33239: L-threonine + NAD(+) = aminoacetone + CO2 + NADH

Participants:
- L-threonine [L-threonine zwitterion]: CHEBI:57926; formula C4H9NO3, charge 0; SMILES C[C@@H](O)[C@H]([NH3+])C(=O)[O-]
- NAD(+) [NAD(1−)]: CHEBI:57540; formula C21H26N7O14P2, charge -1; SMILES NC(=O)c1ccc[n+]([C@@H]2O[C@H](COP(=O)([O-])OP(=O)([O-])OC[C@H]3O[C@@H](n4cnc5c(N)ncnc54)[C@H](O)[C@@H]3O)[C@@H](O)[C@H]2O)c1
- aminoacetone [ammonioacetone]: CHEBI:58320; formula C3H8NO, charge 1; SMILES CC(=O)C[NH3+]
- CO2 [carbon dioxide]: CHEBI:16526; formula CO2, charge 0; SMILES O=C=O
- NADH [NADH(2−)]: CHEBI:57945; formula C21H27N7O14P2, charge -2; SMILES NC(=O)C1=CN([C@@H]2O[C@H](COP(=O)([O-])OP(=O)([O-])OC[C@H]3O[C@@H](n4cnc5c(N)ncnc54)[C@H](O)[C@@H]3O)[C@@H](O)[C@H]2O)C=CC1
Reaction SMILES (left to right): C[C@@H](O)[C@H]([NH3+])C(=O)[O-].NC(=O)C1=CC=C[N+]([C@@H]2O[C@H](COP(=O)([O-])OP(=O)([O-])OC[C@H]3O[C@@H](N4C=NC5=C4N=CN=C5N)[C@H](O)[C@@H]3O)[C@@H](O)[C@H]2O)=C1>>CC(=O)C[NH3+].O=C=O.NC(=O)C1=CN([C@@H]2O[C@H](COP(=O)([O-])OP(=O)([O-])OC[C@H]3O[C@@H](N4C=NC5=C4N=CN=C5N)[C@H](O)[C@@H]3O)[C@@H](O)[C@H]2O)C=CC1
Status: approved, chemically balanced.
Cross-references: EcoCyc RXN-14249; MetaCyc RXN-14249
Comment: Multi-step reaction: RHEA:13161 + RHEA:25653

Literature: PMID:15902509, PMID:16817900, PMID:16233775, PMID:6780553, PMID:19307254, PMID:2007567
